Pathway figure: Gut Microbial Community and Host Thermoregulation in Small Mammals
Paper: Gut Microbial Community and Host Thermoregulation in Small Mammals. Xue-Ying Zhang, et al. Front Physiol. 2022;13:888324. PMC9035535, F1
Candidate Homo sapiens genes, from OCR of the figure and alias matching: SLN, UCP1, UCP3, TLR4

Caption: Overview of cold-induced thermogenesis through Thermo-TRPs—SNS—gut microbiota—thermogenesis axis and thyroid—gut microbiota—thermogenesis axis. Cold is sensed by the thermosensitive transient receptor potential channels (Thermo-TRPs) on the skin and in the brain and other organs. Cold signal is transmitted through the sensory afferent nerve to the preoptic area (POA) in the hypothalamus and other thermoeffector efferent circuits, and leads to the activation of the sympathetic nervous system (SNS) to release norepinephrine (NE) and stimulate mitochondrial uncoupling protein 1 (UCP1) through β3 adrenergic receptors (β3-AR) and activation of PKA signaling pathway in brown adipose tissue (BAT). In parallel with the direct effect of NE on thermogenesis, the gut microbiota community is reconstructed through sensing cold signal or neuroactive signal of NE and, consequently, leads to increases in bacterial metabolites (short-chain fatty acids, SCFAs) and byproducts (secondary bile acids, SBAs). Both SCFAs and SBAs, via acting on their respective G protein-coupled receptors GPR43 and TGR5, can stimulate BAT nonshivering thermogenesis (NST). Moreover, the circulating bioactive tri-iodothyronine (T3) level increases after the brain receives cold signal, and promotes obligatory (basal metabolic rate, BMR) and regulatory thermogenesis. T3-induced thermogenesis is also mediated by bacterial metabolites (SCFAs) and byproducts (such as SBAs and lipopolysaccharides, LPS). The binding of SBAs-TGR5 or LPS-TLR4 (Toll-like receptor 4) can activate UCP1 expression in BAT, and stimulate local type 2 deiodinase (D2) to induce the conversion from the prohormone thyroxine (T4) to bioactive T3 as well. The binding of NE with β1,2,3-AR in white adipose tissue (WAT) activates lipolysis (catabolism of triglycerides) into free fatty acids as one source of fuel for BAT thermogenesis, leading to the decrease in body fat content. Cold-induced glucose uptake via glucose transporter (GLUT4) in adipocytes and muscle can also provide glucose as fuel for BAT and muscle thermogenesis. Muscle NST is mainly based on activities of sarcoplasmic reticulum ryanodine receptor (RyR)-mediated Ca2+-leak, sarcolipin (SLN)-activated sarcoplasmatic reticulum Ca2+-ATPase (SERCA), and mitochondrial UCP3 as well. SLN, via binding to SERCA, can uncouple ATP hydrolysis from Ca2+ transportation and as a result increase heat production.
